Glycine biosynthesis in Lacticaseibacillus casei (strain BL23) (Lactobacillus casei)

Class: Amino-acid biosynthesis

Sub-pathway: glycine from L-serine
Step 1 of 1: Serine hydroxymethyltransferase, gene glyA (LCABL_13800), UniProt B3WDL0, EC 2.1.2.1
  (6R)-5,10-methylene-5,6,7,8-tetrahydrofolate + glycine + H2O = (6S)-5,6,7,8-tetrahydrofolate + L-serine [RHEA:15481]
  Cofactors: pyridoxal 5'-phosphate
  Location: Cytoplasm
  Function: Catalyzes the reversible interconversion of serine and glycine with tetrahydrofolate (THF) serving as the one-carbon carrier. This reaction serves as the major source of one-carbon groups required for the biosynthesis of purines, thymidylate, methionine, and other important biomolecules. Also exhibits THF-independent aldolase activity toward beta-hydroxyamino acids, producing glycine and aldehydes, via a retro-aldol mechanism.
  Evidence for the pathway: by sequence model
